1-(3',4'-dichloro-2-fluoro(1,1'-biphenyl)-4-yl)cyclopropanecarboxylic acid
Homo sapiens, Comparative Toxicogenomics Database, MeSH C522246

1-(3',4'-dichloro-2-fluoro(1,1'-biphenyl)-4-yl)cyclopropanecarboxylic acid results in decreased secretion of protein:
- APP (PMID 17292621)

1-(3',4'-dichloro-2-fluoro(1,1'-biphenyl)-4-yl)cyclopropanecarboxylic acid results in decreased activity of protein:
- PTGS1 (PMID 17292621)
